A lipid-related gene of Danio rerio (LIPID MAPS Proteome Database).

EC Number: 4.2.1.17
Catalytic Activity: (3S)-3-hydroxyacyl-CoA = trans-2(or 3)-enoyl- CoA + H(2)O.
Catalytic Activity: (3Z)-dodec-3-enoyl-CoA = (2E)-dodec-2-enoyl- CoA.
Catalytic Activity: (S)-3-hydroxyacyl-CoA + NAD(+) = 3-oxoacyl-CoA + NADH.
Pathway: Lipid metabolism; fatty acid beta-oxidation.
Similarity: In the C-terminal section; belongs to the 3- hydroxyacyl-CoA dehydrogenase family. {ECO:0000305}.
Similarity: In the N-terminal section; belongs to the enoyl-CoA hydratase/isomerase family. {ECO:0000305}.
Subcellular Location: Peroxisome {ECO:0000250}.
Subunit: Monomer. {ECO:0000250}.
KEGG pathways: Carbon metabolism; Peroxisome; PPAR signaling pathway
GO function: 3-hydroxyacyl-CoA dehydrogenase activity (IEA); coenzyme binding (IEA); dodecenoyl-CoA delta-isomerase activity (IEA); enoyl-CoA hydratase activity (IEA)
GO process: fatty acid beta-oxidation (IEA)
GO component: peroxisome (IEA)
Domains: 3-hydroxyacyl-CoA dehydrogenase, C-terminal; 3-hydroxyacyl-CoA dehydrogenase, NAD binding; 3-hydroxyacyl-CoA dehydrogenase, conserved site; 6-phosphogluconate dehydrogenase, C-terminal-like; ClpP/crotonase-like domain; Crotonase_core_superfam; Dehydrogenase, multihelical; Enoyl-CoA hydratase/isomerase, conserved site; NAD(P)-binding domain

Name of this entry: ehhadh, enoyl-CoA, hydratase/3-hydroxyacyl CoA dehydrogenase (Danio rerio).